# tRNA wybutosine-synthesizing protein 1 homolog (gene TYW1, UniProt Q9NV66, HMDBP08296, locus 7q11.21); also called Radical S-adenosyl methionine and flavodoxin domain-containing protein 1, tRNA-yW-synthesizing protein

Organism: Homo sapiens
EC: 4.1.3.44
General function: Involved in iron ion binding
Specific function: Probable component of the wybutosine biosynthesis pathway. Wybutosine is a hyper modified guanosine with a tricyclic base found at the 3'-position adjacent to the anticodon of eukaryotic phenylalanine tRNA
Domains: Flavodoxin_1 (PF00258), Radical_SAM (PF04055), Wyosine_form (PF08608)

## Associated metabolites
Flavin mononucleotide; S-Adenosylmethionine

## Gene Ontology
Function: oxidoreductase activity; fmn binding; iron ion binding; iron-sulfur cluster binding; metal cluster binding; transition metal ion binding; ion binding; catalytic activity; nucleotide binding; binding; metal ion binding; cation binding
Process: oxidation reduction; metabolic process

## References
PMID 14702039, PMID 15489334, PMID 19608861, PMID 12853948